Cyp4f18: innate immunity interactions
Curated in InnateDB. Organism: Mus musculus.

- Cyp4f18 interacts with Irf8 (physical association; Cyp4f18 dna). chromatin immunoprecipitation array, macrophage, ascites, PMID 21731497